L-histidine biosynthesis in Methylobacterium nodulans (strain LMG 21967 / CNCM I-2342 / ORS 2060)

Class: Amino-acid biosynthesis

Sub-pathway: L-histidine from 5-phospho-alpha-D-ribose 1-diphosphate
Step 2 of 9: Phosphoribosyl-ATP pyrophosphatase, gene hisE (Mnod_7528), UniProt B8IPH2, EC 3.6.1.31
  1-(5-phospho-beta-D-ribosyl)-ATP + H2O = 1-(5-phospho-beta-D-ribosyl)-5'-AMP + diphosphate + H(+) [RHEA:22828]
  Location: Cytoplasm
  Evidence for the pathway: by sequence model
Step 4 of 9: 1-(5-phosphoribosyl)-5-[(5-phosphoribosylamino)methylideneamino] imidazole-4-carboxamide isomerase, gene hisA (Mnod_7530), UniProt B8IPH4, EC 5.3.1.16
  1-(5-phospho-beta-D-ribosyl)-5-[(5-phospho-beta-D-ribosylamino)methylideneamino]imidazole-4-carboxamide = 5-[(5-phospho-1-deoxy-D-ribulos-1-ylimino)methylamino]-1-(5-phospho-beta-D-ribosyl)imidazole-4-carboxamide [RHEA:15469]
  Location: Cytoplasm
  Evidence for the pathway: by sequence model
Step 5 of 9: Imidazole glycerol phosphate synthase subunit HisF, gene hisF (Mnod_7529), UniProt B8IPH3, EC 4.3.2.10
  5-[(5-phospho-1-deoxy-D-ribulos-1-ylimino)methylamino]-1-(5-phospho-beta-D-ribosyl)imidazole-4-carboxamide + L-glutamine = D-erythro-1-(imidazol-4-yl)glycerol 3-phosphate + 5-amino-1-(5-phospho-beta-D-ribosyl)imidazole-4-carboxamide + L-glutamate + H(+) [RHEA:24793]
  Location: Cytoplasm
  Function: IGPS catalyzes the conversion of PRFAR and glutamine to IGP, AICAR and glutamate. The HisF subunit catalyzes the cyclization activity that produces IGP and AICAR from PRFAR using the ammonia provided by the HisH subunit.
  Evidence for the pathway: by sequence model
Step 7 of 9: Histidinol-phosphate aminotransferase, gene hisC (Mnod_5817), UniProt B8IRU5, EC 2.6.1.9
  L-histidinol phosphate + 2-oxoglutarate = 3-(imidazol-4-yl)-2-oxopropyl phosphate + L-glutamate [RHEA:23744]
  Cofactors: pyridoxal 5'-phosphate
  Evidence for the pathway: by sequence model
